MNXR195167: laccase

Reaction: syringaldehyde (MNXM109129) + O2 (MNXM735438) = Acceptor (MNXM8975) + 2 H2O (WATER)
Not balanced or not checked.
Compounds:
- syringaldehyde (MNXM109129; chebi:67380), C9H10O4, charge 0, SMILES COC1=CC(C=O)=CC(OC)=C1O
- O2 (MNXM735438; chebi:15379), O2, charge 0, SMILES O=O
- Acceptor (MNXM8975; keggC:C00028)
- H2O (WATER; mnx:WATER), H2O, charge 0, SMILES [H]O[H]
EC numbers: 1.10.3.2 (laccase)

The same reaction in each source database:
- SABIO-RK 15783: O2 + Syringaldehyde = 2 H2O + Oxidized donor
